# Bacteriohopanetetrol-acetylglucosamine
KEGG compound C21120

## Properties
- Formula: C43H75NO9
- Exact mass: 749.5442
- Mol weight: 750.06

## Reactions
- Bacteriohopanetetrol + UDP-N-acetyl-alpha-D-glucosamine <=> Bacteriohopanetetrol-acetylglucosamine + UDP (R11115)
- Bacteriohopanetetrol-acetylglucosamine + H2O <=> Bacteriohopanetetrol-glucosamine + Acetate (R11116)

## Classification
- Lipids > PR  Prenol lipids > PR04 Hopanoids

## Cross-references
- PubChem: 312642089
